Organism: Streptococcus dysgalactiae subsp. equisimilis GGS_124
Source: RegPrecise 3
Regulator type: Transcription factor
Regulation mode: repressor
Size: 12 genes in 10 operons
Method: comparative genomics reconstruction; positions are relative to the first gene's start codon

Regulated operons:
Operon adhB1
  Site: TTGTGAAAAGATATACAA at -76 (score 5.1)
  adhB1 (SDEG_0062): Alcohol dehydrogenase (EC 1.1.1.1), Zn-dependent
Operon gap
  Site: AAGTTAATCTTTTCACAA at -78 (score 4.7)
  gap (SDEG_1936): NAD-dependent glyceraldehyde-3-phosphate dehydrogenase (EC 1.2.1.12)
Operon pncB-nadE
  Site: ATGTTATAATAGTAACAA at -39 (score 4.7)
  pncB (SDEG_1714): Nicotinate phosphoribosyltransferase (EC 2.4.2.11)
  nadE (SDEG_1713): NAD synthetase (EC 6.3.1.5)
Operon tpi
  Site: TTGTGAAAATATTCCTAA at -97 (score 5.1)
  tpi (SDEG_0629): Triosephosphate isomerase (EC 5.3.1.1)
Operon noxE
  Site: TTGTGAAATGAGGAACAA at -23 (score 4.6)
  noxE (SDEG_0909): NADH oxidase (EC 1.6.99.3)
Operon ldh
  Site: ATGACAAACAATTCTCAA at -77 (score 4.2)
  ldh (SDEG_0911): L-lactate dehydrogenase (EC 1.1.1.27)
Operon ahpC-ahpF
  Site: ATGTGATGCTATTCACAT at -141 (score 4.5)
  ahpC (SDEG_2053): Alkyl hydroperoxide reductase protein C (EC 1.11.1.15)
  ahpF (SDEG_2054): Alkyl hydroperoxide reductase protein F (EC 1.11.1.15)
Operon forT
  Site: TTGTGAATACGATAACAA at -2 (score 4.8)
  forT (SDEG_1466): Formate/nitrite family of transporters
Operon adhE
  Sites: TTGAAAAAAACTTCACAA at -112 (score 5.2); TTGTGAAATGATTTACAA at -89 (score 5.4); TTGTGAAACTTTTAACAA at -34 (score 5.5)
  adhE (SDEG_0061): Alcohol dehydrogenase (EC 1.1.1.1), Fe-dependent; Acetaldehyde dehydrogenase (EC 1.2.1.10)
Operon eno
  Site: TTGTGGTATTATTAACAT at -52 (score 4.8)
  eno (SDEG_0704): Enolase (EC 4.2.1.11)

Regulon: Rex regulon
Biological process: Energy metabolism
Effector: NADH
Regulator family: Rex
Regulator locus tag: SDEG_0880
Regulog: Rex - Streptococcaceae
